3,4,5,6-Tetrachlorocyclohexene (cpd04308) in ModelSEED biochemistry

formula C6H6Cl4, charge 0, mass 218.0; SMILES ClC1C=CC(Cl)C(Cl)C1Cl; InChIKey CHTOKGBXCBVHQO-UHFFFAOYSA-N

Synonyms: delta-3,4,5,6-Tetrachlorocyclohexene

KEGG C06989

Formed in:
- beta-BHC <=> 2 Cl- + 3,4,5,6-Tetrachlorocyclohexene (rxn03822)
Consumed in:
- 3,4,5,6-Tetrachlorocyclohexene <=> 2 Cl- + 5,6-Dichloro-1,3-cyclohexadiene (rxn03823)